Hedgehog signaling pathway
DUBs Activating the Hedgehog Signaling Pathway: A Promising Therapeutic Target in Cancer. Francesca Bufalieri, et al. Cancers (Basel). 2020 Jun;12(6):1518. PMC7352588, F1

The Hedgehog signaling pathway. (A) The Hedgehog signaling pathway in fly. In absence of Hh, Ptc inhibits the localization of Smo on cell membrane. In the cytoplasm, Cos2, Fu and Sufu assemble in complex with Ci-FL protein, favoring its phosphorylation by PKA, CK1, and GSK3. This event induces the Ci-FL ubiquitylation by SCFSlimb E3 ligase thus leading both to proteasome degradation and cleavage into truncated repressor form (CiR). CiR blocks the transcription of Hh target genes. On the contrary, in the presence of Hh ligand, Ptc releases the inhibitory effect exerted on Smo which is activated by PKA and CK1 phosphorylation on the C-terminal domain, and then bound by Cos2 and Fu. These processes culminate in the Ci activation, promoting Hh transcription. (B) The Hedgehog signaling pathway in vertebrates. When the pathway is turned off, PTCH prevents the accumulation of SMO in the primary cilium. SUFU restrains GLI transcription factors in the cytoplasm where PKA, CK1α, and GSK3β kinases promote their phosphorylation. This process attracts the SCFβTrCP E3 ligase that determines the processing of GLI2 and GLI3 (GLI2/3R) in their repressor forms and the proteasome-mediated degradation of GLI1. In presence of HH ligand, PTCH inhibition is relieved. SMO is accumulated in the primary cilium and activated by GRK2 and CK1α phosphorylation. GLI activator forms (GLIsA) translocate into the nucleus and induce the transcription of HH target genes.

Candidate Homo sapiens genes, from OCR of the figure and alias matching: SUFU, SMO, GLI1, GLI2, GLI3
